Pathway figure: Genes involved in the TGF beta signaling pathway after 5 days
Paper: Co-culture of human bone marrow stromal cells with endothelial cells alters gene expression profiles. Ying Xue, et al. Int J Artif Organs. ;36(9):650-662. PMC4022041, F3
Possible Homo sapiens genes, matched automatically to the figure's text: SMAD4, RBX1, CUL1, THBS1, SMAD2, SMAD3, RHOA, NODAL
Possible Mus musculus genes, matched automatically to the figure's text: Smad4, Rbx1, Cul1, Thbs1, Smad2, Smad3, Rhoa, Nodal

Caption: Genes involved in the TGF beta signaling pathway after 5 days. After the overrepresented 5-day gene lists were submitted to the DAVID database (http://www.DAVID.org), 19 overrepresented genes were indicated as involved in the TGF-beta pathway as separate sets of data. Those 19 genes were labeled with red stars in this picture.
